# V-type proton ATPase subunit d 1 (gene ATP6V0D1, UniProt Q6PGV1, HMDBP14073); also called V-ATPase subunit d 1, Vacuolar proton pump subunit d 1

Organism: Danio rerio
Specific function: Subunit of the integral membrane V0 complex of the lysosomal proton-transporting V-type ATPase (v-ATPase). V-ATPase is responsible for acidifying a variety of intracellular compartments in eukaryotic cells, thus providing most of the energy required for transport processes in the vacuolar system (By similarity). May play a role in coupling of proton transport and ATP hydrolysis (By similarity). In aerobic conditions, involved in intracellular iron homeostasis, thus triggering the activity of Fe(2+) prolyl hydroxylase (PHD) enzymes, and leading to HIF1A hydroxylation and subsequent proteasomal degradation (By similarity). May play a role in cilium biogenesis through regulation of the transport and the localization of proteins to the cilium (PubMed:21844891).
Domains: vATP-synt_AC39 (PF01992)

## Associated metabolites
Prolyl

## Pathways
Lysosome (map04142); Oxidative phosphorylation (map00190); Phagosome (map04145)

## Gene Ontology
Biological process: eye pigment granule organization; left/right axis specification; heart looping; cilium morphogenesis; retinal pigment epithelium development; cellular response to increased oxygen levels; melanosome organization; neuromast hair cell development; pronephric duct development; cellular iron ion homeostasis; retina development in camera-type eye; vacuolar acidification; response to copper ion; vacuolar transport
Cellular component: proton-transporting V-type ATPase, V0 domain; plasma membrane proton-transporting V-type ATPase complex; vacuolar proton-transporting V-type ATPase complex; lysosomal membrane; early endosome
Molecular function: proton-transporting ATPase activity, rotational mechanism

## References
PMID 23594743, PMID 15256591, PMID 21844891